Text mining of the figure suggests these Mus musculus genes: Act1, pc, fm

Caption: Model of the involvement of BAFF, IL-17A and T cells during immature B-cell differentiation and plasma cell generation. WT mice (upper left quadrant): Immature B-cell (IMB) survival and differentiation is under the control of Act1 ( ) negatively affecting BAFF and CD40L and positively affecting IL-17A induced signaling (reviewed in []). TCRβ/δ−/− mice (lower left panel) express increased levels of BAFF by a yet unknown mechanism, resulting in elevated IMB survival and differentiation into marginal zone (MZ) and follicular mature (FM) B cells. Due to the lack of T cells (CD40L), however, no Ig class switching takes place and antibodies present are IgM only. B6.Act1−/− mice (upper right quadrant) have normal levels of BAFF, but increased responsiveness due to the lack of Act1 []. This drives IMB survival and differentiation into MZ and FM B cells []. Furthermore, as Act1-mediated negative regulation of CD40 signaling is lacking, the formation of IgG-secreting autoreactive plasma cells (PC) is increased. Combined deficiency of T cells and Act1 (lower right quadrant) results in both high levels of BAFF and BAFF hyperresponsiveness [] driving the accumulation of MZ and FM B cells, but due to the lack of CD40L-expressing T cells, still inhibited Ig class switching. IL-17 is induced during inflammatory conditions and further enhances B-cell survival, proliferation and differentiation in WT mice []. Lack of T cells or Act1 will each separately abrogate this pathway.
Paper: Lack of T cells in Act1-deficient mice results in elevated IgM-specific autoantibodies but reduced lupus-like disease. Angela C. Johnson, et al. Eur J Immunol. ;42(7):1695-1705. PMC3712797, F8
Pathway figure: Model of the involvement of BAFF, IL-17A and T cells during immature B-cell differentiation and plasma cell generation
